Reaction: 3'-Phosphoadenylyl sulfate + 2-Methoxyestradiol-17beta <-> Adenosine 3',5'-bisphosphate + 2-Methoxyestradiol-17beta 3-sulfate (SABIO-RK)